Pathway figure: Formation of H-Mo2C/NG
Paper: Water induced ultrathin Mo2C nanosheets with high-density grain boundaries for enhanced hydrogen evolution. Yang Yang, et al. Nat Commun. 2022;13:7225. PMC9700844, F1

Caption: a Schematic diagram of the synthesis of Mo2C/NG and H-Mo2C/NG. b Various reaction states of ISNP and ISNS along the reaction pathway. Inset shows the corresponding reaction ΔH diagram. The reaction ΔH for TSNS conversion to TSNS-C (–2.48 eV) is lower than that of TSNP conversion to TSNP-C (–0.73 eV), indicating that water promotes the formation of Mo2C during carbonization process.
